EIF4EBP2 (Homo sapiens): relations recorded in Comparative Toxicogenomics Database
Pathway Commons computed the links between genes from records about chemicals. Many just mean that two genes share a chemical or a treatment in the cited papers.

EIF4EBP2 has its expression controlled by INS [PMID 28628672]; PPARA [PMID 19710929].
EIF4EBP2 is affected by (+)-catechin [PMID 24763279]; 3-isobutyl-1-methyl-7H-xanthine [PMID 28628672]; 9-cis-retinoic acid [PMID 15982314]; Arsenic [PMID 18414638]; Delta(9)-tetrahydrocannabinol [PMID 29691375]; FR900359 [PMID 37730182]; N(alpha)-methyl-L-tryptophan [PMID 31054353]; Vitamin E [PMID 19244175]; all-trans-4-oxoretinoic acid [PMID 15982314]; all-trans-retinoic acid [PMID 15982314]; aristolochic acid A [PMID 33212167]; benzo[a]pyrene [PMID 27901495]; bisphenol F [PMID 28628672]; cadmium atom [PMID 35301059]; caffeine [PMID 35688186]; calcitriol [PMID 12798352]; cobalt dichloride [PMID 19320972]; copper(II) sulfate [PMID 19549813]; coumestrol [PMID 19167446]; cyclosporin A [PMID 20106945, 25562108]; dexamethasone [PMID 28628672]; diethylstilbestrol [PMID 36621641]; disodium selenite [PMID 18175754]; doxorubicin [PMID 29803840]; indometacin [PMID 28628672].
EIF4EBP2 is affected by isotretinoin [PMID 15982314]; lead(0) [PMID 28903495]; paracetamol [PMID 29067470]; pioglitazone [PMID 32589349]; pirinixic acid [PMID 19710929]; sunitinib [PMID 31533062]; testosterone [PMID 33359661]; tunicamycin [PMID 22378314]; valproic acid [PMID 23179753, 25979313].